Pathway figure: KL Signaling Pathway Mirrors the SL Signaling Pathway.A working model of karrikin signaling mediated by the D14L-D3-OsSMAX1 complex
Paper: Karrikin Signaling Acts Parallel to and Additively with Strigolactone Signaling to Regulate Rice Mesocotyl Elongation in Darkness. Jianshu Zheng, et al. Plant Cell. 2020 Sep;32(9):2780-2805. PMC7474294, F10

Caption: KL Signaling Pathway Mirrors the SL Signaling Pathway.A working model of karrikin signaling mediated by the D14L-D3-OsSMAX1 complex. Karrikin signaling mirrors the SL signaling complex in rice. In the absence of ligands, both OsSMAX1 and D53 are able to interact with TPR transcriptional corepressors and repress the expression of downstream genes. In the presence of ligands, D14L and D14 perceive specific ligands (such as GR24ent-5DS and GR245DS) and recruit the SCFD3 complex to ubiquitinate OsSMAX1 and D53 for degradation by the 26S proteasome. In turn, this releases OsSMAX1- and D53-mediated repression of the activity of their interacting transcription factors, thus regulating the expression of downstream target genes. SL signals specifically regulate shoot branching, and KL signals might specifically regulate root colonization by AM fungi. The specificity of the output of SL signals and KL signals is likely determined by transcription factors that interact specifically with D53 or OsSMAX1. It is possible that some common transcription factors both interact with D53 and are responsible for the expression of a subset of common genes, which could respond to both KL signaling and SL signaling. During skotomorphogenesis, KL and SL signals act through the D14L-D3-OsSMAX1 complex and D14-D3-D53, respectively, and act in parallel and/or additively to trigger the expression of their specific or commonly regulated downstream genes, which leads to the inhibition of rice mesocotyl elongation.
